hydroxymethylpyrimidine salvage

Organism: Escherichia coli K-12 MG1655
Source: EcoCyc 27.1

Reaction steps:
1. ATP + 4-amino-2-methyl-5-pyrimidinemethanol => H+ + ADP + 4-amino-2-methyl-5-(phosphooxymethyl)pyrimidine (EC 2.7.1.49; OHMETPYRKIN-RXN)
   enzyme: hydroxymethylpyrimidine kinase, encoded by pdxK (b2418); inhibited by pyridoxine (competitive), 4-amino-2-methyl-5-pyrimidinemethanol (competitive); Km 4-amino-2-methyl-5-pyrimidinemethanol 110 µM, 4-amino-2-methyl-5-pyrimidinemethanol 33.5 µM, ATP 143.1 µM; kcat ATP 0.43 /s; evidence: experimental, PMID 8885414, 2540841
   enzyme: hydroxymethylpyrimidine kinase, encoded by thiD (b2103); inhibited by pyridoxine (competitive); Km 4-amino-2-methyl-5-pyrimidinemethanol 150 µM; kcat 4-amino-2-methyl-5-pyrimidinemethanol 0.86 /s; evidence: experimental, PMID 10075431
2. 4-amino-2-methyl-5-(phosphooxymethyl)pyrimidine + ATP => 4-amino-2-methyl-5-(diphosphomethyl)pyrimidine + ADP (EC 2.7.4.7; PYRIMSYN3-RXN)
   enzyme: phosphomethylpyrimidine kinase, encoded by thiD (b2103); Km 4-amino-2-methyl-5-(phosphooxymethyl)pyrimidine 23.3 µM, ATP 193 µM; kcat ATP 0.07 /s; evidence: experimental, PMID 10075431

Genes (2): pdxK, thiD

Identifier: PWY-6910
Synonyms: HMP salvage
Pathway class: Thiamin Salvage
Part of: thiamine diphosphate salvage II
Linked pathways: 4-amino-2-methyl-5-pyrimidinemethanol -> salvage; thiamine -> salvage

Summary:
General Background

Thiamine diphosphate, also known as vitamin B1, is known to play a fundamental role in energy metabolism. It is an essential cofactor for a variety of enzymes such as transketolase, pyruvate dehydrogenase, pyruvate decarboxylase, and α-ketoglutarate dehydrogenase [PMID 15326535]. Its discovery followed from the original early research on the anti-beriberi factor found in rice bran. Beriberi, a neurological disease, was particularly prevalent in Asia, where the refining of rice resulted in the removal of the thiamine-containing husk [PMID 8710215]. Thiamine is synthesized de novo by microorganisms, plants and some lower eukaryotes (e.g. Plasmodium), but not by higher eukaryotes, which must obtain it through their diet.

About This Pathway

Since the de novo biosynthesis of thiamine diphosphate is a very complex process, many organisms possess various salvage pathways that enable them to rescue thiamine fragments obtained from the environment. This pathway describes the salvage of 4-amino-2-methyl-5-pyrimidinemethanol (HMP), a degradation product of thiamine that can be generated by thiaminase enzymes.

The salvaged HMP is phosphorylated to form 4-amino-2-methyl-5-(diphosphomethyl)pyrimidine, which is incorporated into the de novo thiamine biosynthetic pathway [PMID 18054064]. In most cases the salvage reaction is catalyzed by the biosynthetic enzyme that catalyzes the following reaction, which is part of the de novo pathway.
